Organism: Pseudomonas syringae pv. syringae (strain B728a)

Sub-pathway: L-methionine from S-methyl-5-thio-alpha-D-ribose 1-phosphate
Step 1 of 6: Methylthioribose-1-phosphate isomerase, gene mtnA (Psyr_3648), UniProt Q4ZQ92, EC 5.3.1.23
  5-(methylsulfanyl)-alpha-D-ribose 1-phosphate = 5-(methylsulfanyl)-D-ribulose 1-phosphate [RHEA:19989]
  Function: Catalyzes the interconversion of methylthioribose-1-phosphate (MTR-1-P) into methylthioribulose-1-phosphate (MTRu-1-P).
  Evidence for the pathway: by sequence model
Step 2 of 6: Methylthioribulose-1-phosphate dehydratase, gene mtnB (Psyr_1855), UniProt Q4ZVC0, EC 4.2.1.109
  5-(methylsulfanyl)-D-ribulose 1-phosphate = 5-methylsulfanyl-2,3-dioxopentyl phosphate + H2O [RHEA:15549]
  Cofactors: Zn(2+)
  Function: Catalyzes the dehydration of methylthioribulose-1-phosphate (MTRu-1-P) into 2,3-diketo-5-methylthiopentyl-1-phosphate (DK-MTP-1-P).
  Evidence for the pathway: by sequence model
Step 3 of 6: Enolase-phosphatase E1, gene mtnC (Psyr_1857), UniProt Q4ZVB8, EC 3.1.3.77
  5-methylsulfanyl-2,3-dioxopentyl phosphate + H2O = 1,2-dihydroxy-5-(methylsulfanyl)pent-1-en-3-one + phosphate [RHEA:21700]
  Cofactors: Mg(2+)
  Function: Bifunctional enzyme that catalyzes the enolization of 2,3-diketo-5-methylthiopentyl-1-phosphate (DK-MTP-1-P) into the intermediate 2-hydroxy-3-keto-5-methylthiopentenyl-1-phosphate (HK-MTPenyl-1-P), which is then dephosphorylated to form the acireductone 1,2-dihydroxy-3-keto-5-methylthiopentene (DHK-MTPene).
  Evidence for the pathway: by sequence model
Step 4 of 6: Enolase-phosphatase E1, gene mtnC (Psyr_1857), UniProt Q4ZVB8, EC 3.1.3.77
  5-methylsulfanyl-2,3-dioxopentyl phosphate + H2O = 1,2-dihydroxy-5-(methylsulfanyl)pent-1-en-3-one + phosphate [RHEA:21700]
  Cofactors: Mg(2+)
  Evidence for the pathway: by sequence model
Step 5 of 6: Acireductone dioxygenase, gene mtnD (Psyr_1856), UniProt Q4ZVB9, EC 1.13.11.54, 1.13.11.53
  1,2-dihydroxy-5-(methylsulfanyl)pent-1-en-3-one + O2 = 3-(methylsulfanyl)propanoate + CO + formate + 2 H(+) [RHEA:14161]
  1,2-dihydroxy-5-(methylsulfanyl)pent-1-en-3-one + O2 = 4-methylsulfanyl-2-oxobutanoate + formate + 2 H(+) [RHEA:24504]
  Cofactors: Fe(2+), Ni(2+)
  Evidence for the pathway: by sequence model

Pathway: L-methionine biosynthesis via salvage pathway (amino-acid biosynthesis) in Pseudomonas syringae pv. syringae (strain B728a).
